A lipid-related gene of Saccharomyces cerevisiae S288c (LIPID MAPS Proteome Database).

EC Number: 3.1.3.-
Catalytic Activity: 1-phosphatidyl-1D-myo-inositol 4,5- bisphosphate + H(2)O = 1-phosphatidyl-1D-myo-inositol 4-phosphate + phosphate.
Function: Dephosphorylates a number of phosphatidylinositols (PIs) like phosphatidylinositol 4,5-bisphosphate (PtdIns(4,5)P2), but also phosphatidylinositol 3-phosphate (PtdIns(3)P), phosphatidylinositol 4-phosphate (PtdIns(4)P), and phosphatidylinositol 3,5-bisphosphate (PtdIns(3,5)P2). Controls the cellular levels and subcellular distribution of phosphatidylinositol 3-phosphate and phosphatidylinositol 4,5- bisphosphate. Plays an essential role in a TGN (trans Golgi network)-to-early endosome pathway. Involved in clathrin-mediated protein sorting at the TGN. {ECO:0000269 PubMed:10029994, ECO:0000269 PubMed:10224048, ECO:0000269 PubMed:10625610, ECO:0000269 PubMed:10628971, ECO:0000269 PubMed:11094088, ECO:0000269 PubMed:11598201, ECO:0000269 PubMed:12686590, ECO:0000269 PubMed:15169871, ECO:0000269 PubMed:15691741, ECO:0000269 PubMed:9265642, ECO:0000269 PubMed:9560389, ECO:0000269 PubMed:9788876}.
Similarity: Belongs to the synaptojanin family. {ECO:0000305}.
Similarity: Contains 1 SAC domain. {ECO:0000255 PROSITE- ProRule:PRU00183}.
Similarity: In the central section; belongs to the inositol 1,4,5- trisphosphate 5-phosphatase family. {ECO:0000305}.
Subcellular Location: Cytoplasm {ECO:0000269 PubMed:11094088, ECO:0000269 PubMed:14562095}. Note=Cytoplasmic punctate structures. Hyperosmotic stress causes translocation to actin patches.
Subunit: Interacts with BSP1 and CHC1. {ECO:0000269 PubMed:12606027, ECO:0000269 PubMed:12686590}.
KEGG pathways: Inositol phosphate metabolism
BioCyc pathways: phosphatidylinositol phosphate biosynthesis
Reactome pathways: Synthesis of IP2, IP, and Ins in the cytosol; Synthesis of PIPs at the plasma membrane
GO function: phosphatidylinositol-3,5-bisphosphate 5-phosphatase activity (IDA); phosphatidylinositol-3-phosphatase activity (IDA); phosphatidylinositol-4,5-bisphosphate 5-phosphatase activity (IDA); phosphatidylinositol-4-phosphate phosphatase activity (IDA)
GO process: endocytosis (IEA); phosphatidylinositol-3-phosphate biosynthetic process (IDA); phosphatidylinositol dephosphorylation (IDA); protein transport (IEA)
GO component: actin cortical patch (IDA); cytoplasm (IDA); membrane (IDA)
Domains: Endonuclease/exonuclease/phosphatase; Inositol polyphosphate-related phosphatase; SAC domain

Together, these records describe INP53, phosphatidylinositol-3-/phosphoinositide 5-phosphatase INP53 (Saccharomyces cerevisiae S288c).